3'-UMP + H2O = uridine + phosphate
Rhea reaction RHEA:27890

Left side:
- 3'-UMP [3'-UMP(2−)]: CHEBI:60784; formula C9H11N2O9P, charge -2; SMILES O=c1ccn([C@@H]2O[C@H](CO)[C@@H](OP(=O)([O-])[O-])[C@H]2O)c(=O)[nH]1
- H2O [water]: CHEBI:15377; formula H2O, charge 0; SMILES O
Right side:
- uridine: CHEBI:16704; formula C9H12N2O6, charge 0; SMILES O=c1ccn([C@@H]2O[C@H](CO)[C@@H](O)[C@H]2O)c(=O)[nH]1
- phosphate [hydrogenphosphate]: CHEBI:43474; formula HO4P, charge -2; SMILES O=P([O-])([O-])O
Reaction SMILES (left to right): O=C1C=CN([C@@H]2O[C@H](CO)[C@@H](OP(=O)([O-])[O-])[C@H]2O)C(=O)N1.[H]O[H]>>O=C1C=CN([C@@H]2O[C@H](CO)[C@@H](O)[C@H]2O)C(=O)N1.O=P([O-])([O-])O
Status: approved, chemically balanced.
Gene Ontology function: GO:0008254 3'-nucleotidase activity
Cross-references: EcoCyc RXN-14115; MetaCyc RXN-14115; KEGG R01877
Specific form of: a ribonucleoside 3'-phosphate + H2O = a ribonucleoside + phosphate (RHEA:10144)

Enzymes curated in Swiss-Prot (4 proteins, 2 organisms):
- Homo sapiens (Human): NT5C, 5'(3')-deoxyribonucleotidase, cytosolic type (Q8TCD5; by similarity); NT5M, 5'(3')-deoxyribonucleotidase, mitochondrial (Q9NPB1; experimental; PMID:10899995)
- Mus musculus (Mouse): Nt5m, 5'(3')-deoxyribonucleotidase, mitochondrial (Q8VCE6; by similarity); Nt5c, 5'(3')-deoxyribonucleotidase, cytosolic type (Q9JM14; experimental; PMID:10681516)

Literature: PMID:16297670
